MNXR182684: TRANS-RXNAVI-26378.ce.brachyexp.CPD-8538_CPD-8538

Reaction: tRNA uridine [side 1] = tRNA uridine [side 2]
Mass and charge balanced. Transport between compartments.
Compounds:
- tRNA uridine (MNXM96319; keggC:C00868), C19H29N2O21P3*2, charge 0, SMILES [*][C@@H]1O[C@H](COP(=O)(O)O[C@H]2[C@@H](O)[C@H](N3C=CC(=O)NC3=O)O[C@@H]2COP(=O)(O)O[C@H]2[C@@H](O)[C@H]([*])O[C@@H]2COP(=O)(O)O)[C@@H](O)[C@H]1O

The same reaction in each source database:
- ModelSEED rxn39011 (TRANS-RXNAVI-26378.ce.brachyexp.CPD-8538_CPD-8538): tRNA uridine [outside] = tRNA uridine [inside]
